MNXR178533: RXN1F-467.d

Reaction: all-trans-lycopene (MNXM1364638) = 7997-TETRA-CIS-LYCOPENE (MNXM489459)
Not balanced or not checked.
Compounds:
- all-trans-lycopene (MNXM1364638; chebi:15948), C40H56, charge 0, SMILES CC(C)=CCC/C(C)=C/C=C/C(C)=C/C=C/C(C)=C/C=C/C=C(C)/C=C/C=C(C)/C=C/C=C(\C)CCC=C(C)C
- 7997-TETRA-CIS-LYCOPENE (MNXM489459; seedM:cpd28677)

The same reaction in each source database:
- ModelSEED rxn28810 (RXN1F-467.d): 7997-TETRA-CIS-LYCOPENE = Lycopene
- ModelSEED rxn37821 (RXN1F-467.c): 7997-TETRA-CIS-LYCOPENE = Lycopene
